Pathway figure: A model of de novo sphingolipid/ceramide biosynthesis pathway
Paper: Horizontal gene transfer of an entire metabolic pathway between a eukaryotic alga and its DNA virus. Adam Monier, et al. Genome Res. 2009 Aug;19(8):1441-1449. PMC2720186, F1

Caption: A model of de novo sphingolipid/ceramide biosynthesis pathway. The enzymes found in both EhV-86 and E. huxleyi are indicated in red. The enzyme present only in E. huxleyi is indicated in green.
